Curated chemical-gene interactions, Comparative Toxicogenomics Database
Organism: Callitrichinae sp.

The compound results in increased expression of protein:
- CYP17A1 (PMID 15666819)

Interactions in context:
- AGT protein inhibits the reaction [the compound results in increased expression of CYP17A1 protein] (PMID 15666819)
- Tetradecanoylphorbol Acetate inhibits the reaction [the compound results in increased expression of CYP17A1 protein] (PMID 15666819)

Compound: Colforsin (MeSH D005576)
